Isopentenyl diphosphate biosynthesis via DXP pathway in Polaromonas sp. (strain JS666 / ATCC BAA-500)

Class: Isoprenoid biosynthesis

Sub-pathway: isopentenyl diphosphate from 1-deoxy-D-xylulose 5-phosphate
Step 3 of 6: 4-diphosphocytidyl-2-C-methyl-D-erythritol kinase, gene ispE (Bpro_1294), UniProt Q12DZ8, EC 2.7.1.148
  4-CDP-2-C-methyl-D-erythritol + ATP = 4-CDP-2-C-methyl-D-erythritol 2-phosphate + ADP + H(+) [RHEA:18437]
  Function: Catalyzes the phosphorylation of the position 2 hydroxy group of 4-diphosphocytidyl-2C-methyl-D-erythritol.
  Evidence for the pathway: by sequence model
Step 6 of 6: 4-hydroxy-3-methylbut-2-enyl diphosphate reductase, gene ispH (Bpro_0951), UniProt Q12EY5, EC 1.17.7.4
  isopentenyl diphosphate + 2 oxidized [2Fe-2S]-[ferredoxin] + H2O = (2E)-4-hydroxy-3-methylbut-2-enyl diphosphate + 2 reduced [2Fe-2S]-[ferredoxin] + 2 H(+) [RHEA:24488]
  dimethylallyl diphosphate + 2 oxidized [2Fe-2S]-[ferredoxin] + H2O = (2E)-4-hydroxy-3-methylbut-2-enyl diphosphate + 2 reduced [2Fe-2S]-[ferredoxin] + 2 H(+) [RHEA:24825]
  Cofactors: [4Fe-4S] cluster
  Function: Catalyzes the conversion of 1-hydroxy-2-methyl-2-(E)-butenyl 4-diphosphate (HMBPP) into a mixture of isopentenyl diphosphate (IPP) and dimethylallyl diphosphate (DMAPP). Acts in the terminal step of the DOXP/MEP pathway for isoprenoid precursor biosynthesis.
  Evidence for the pathway: by sequence model
